Automatic matches of the figure's words to Homo sapiens gene names (unchecked): HRH1, GNAQ, GNA11, GNA14, GNA15, HSPG2, PLCE1, PLCZ1, PLCB1, PLCB2, PLCB3, PLCB4, PLCD1, PLCD3, PLCD4, PLCG1, PLCG2, MAP2K7, MAP2K1, MAP2K2, EPHB2, MAPK1, MAPK3, XRCC5, XRCC6, ETS1, FOS, FOSB, JUN, JUNB, JUND, ETS2, B3GNT2

Caption: Binding of histamine to H1R activates PKCδ and translocates PKCδ from the cytosol to the Golgi apparatus, where PKCδ phosphorylates MEK and ERK. Phosphorylated ERK then activates PARP-1. Activated PARP-1 PARylates Ku86 and induces dissociation of Ku86 from region B1 of the promoter, which activates H1R gene transcription. Activated PARP-1 also PARylates histone and induces decondensation of the chromatin structure, enhances the binding of Ets-1 and AP-1 transcription factors to region A of the promoter, which activates H1R gene transcription.
Paper: PMA-induced dissociation of Ku86 from the promoter causes transcriptional up-regulation of histamine H1 receptor. Hiroyuki Mizuguchi, et al. Sci Rep. 2012;2:916. PMC3512088, F7
Pathway figure: PMA-induced dissociation of Ku86 from the promoter causes transcriptional up-regulation of histamine H1 receptor
